Coenzyme A biosynthesis in Brucella abortus (strain 2308)

Class: Cofactor biosynthesis

Sub-pathway: CoA from (R)-pantothenate
Step 1 of 5: Pantothenate kinase, gene coaA (BAB1_2088), UniProt Q2YQY6, EC 2.7.1.33
  (R)-pantothenate + ATP = (R)-4'-phosphopantothenate + ADP + H(+) [RHEA:16373]
  Location: Cytoplasm
  Evidence for the pathway: by sequence model
Step 4 of 5: Phosphopantetheine adenylyltransferase, gene coaD (BAB1_1119), UniProt Q2YPY4, EC 2.7.7.3
  (R)-4'-phosphopantetheine + ATP + H(+) = 3'-dephospho-CoA + diphosphate [RHEA:19801]
  Cofactors: Mg(2+)
  Location: Cytoplasm
  Function: Reversibly transfers an adenylyl group from ATP to 4'-phosphopantetheine, yielding dephospho-CoA (dPCoA) and pyrophosphate.
  Evidence for the pathway: by sequence model
Step 5 of 5: Dephospho-CoA kinase, gene coaE (BAB1_2071), UniProt Q2YR03, EC 2.7.1.24
  3'-dephospho-CoA + ATP = ADP + CoA + H(+) [RHEA:18245]
  Location: Cytoplasm
  Evidence for the pathway: by sequence model
